Relations between molecules in a Homo sapiens pathway from INOH.
These relations were computed from reaction records, so a cited paper may support only one of the underlying steps. Where INOH names a whole class, such as kinases, every member is listed, tested or not.

GTP affects ARAF [PMID 7758431, 11399424, 12461567, 15220003, 15221855, 15541651 and 5 more]; BRAF [PMID 1386920, 7758431, 8073291, 8601312, 9560161, 10976102 and 27 more]; RAF1 [PMID 1386920, 1639773, 1708096, 1990291, 1996324, 7758431 and 48 more].
HRAS changes the state of ARAF [PMID 7758431, 11399424, 12461567, 15220003, 15221855, 15541651 and 5 more]; BRAF [PMID 1386920, 7758431, 8073291, 8601312, 9560161, 11278445 and 39 more]; RAF1 [PMID 1386920, 1639773, 1708096, 1990291, 1996324, 7758431 and 49 more].
IGF1R changes the state of IRS1 [PMID 7534289, 7758431, 7876259, 7935386, 8530377, 8621590 and 30 more]; SHC1 [PMID 7493944, 7758431, 8033892, 9852124, 16621671, 16818181 and 2 more].
KLK3 changes the state of IGFBP3 [PMID 1383255, 7525634, 7525824, 7538844, 8817670, 10218588 and 5 more].
Each of KRAS, NRAS changes the state of ARAF [PMID 7758431, 11399424, 12461567, 15220003, 15221855, 15541651 and 5 more]; BRAF [PMID 1386920, 7758431, 8073291, 8601312, 9560161, 11278445 and 39 more]; RAF1 [PMID 1386920, 1639773, 1708096, 1990291, 1996324, 7758431 and 45 more].
SOS1 changes the state of HRAS [PMID 1371879, 1377053, 1379346, 1460037, 1532814, 1549362 and 261 more]; KRAS [PMID 1371879, 1377053, 1460037, 1532814, 1569084, 1604323 and 153 more]; NRAS [PMID 1371879, 1377053, 1460037, 1532814, 1569084, 1604323 and 150 more].
SOS2 changes the state of HRAS [PMID 7513258, 7629138, 7731718, 8387483, 8479541, 8490966 and 25 more]; KRAS, NRAS [PMID 10446041, 11399424, 12461567, 15082862, 15110798, 15179030 and 10 more].
IGF1R controls phosphorylation of IRS1 [PMID 7758431, 7935386, 8530377, 11259577, 11416002, 12525499 and 17 more]; SHC1, SHC2, SHC3 [PMID 7758431, 16621671, 16818181, 17055338].
Found in complexes with one another: IGF1R, IRS1, PIK3CA, PIK3R1 [PMID 10372961, 10508235, 11114738, 11604231, 11897402, 13678960 and 9 more].
Found in complexes with one another: GRB2, IGF1R, SHC1, SOS1 [PMID 7556090, 8112292, 9489702, 9716598, 11071869, 11377828 and 8 more].
Found in complexes with one another: GRB2, IGF1R, SHC2, SOS2 [PMID 11377828, 15220003, 15689573, 16621671, 16998536, 17097148 and 1 more].
Found in complexes with one another: IGF1R, IRS1, PIK3CB, PIK3R2 [PMID 10372961, 10508235, 11897402, 14681455, 15996891, 16307172 and 5 more].
Found in complexes with one another: IGF1R, IRS1, PIK3CD, PIK3R1 [PMID 10372961, 10508235, 11114738, 11897402, 13678960, 14681455 and 7 more].
Found in complexes with one another: GRB2, IGF1R, SHC3, SOS1 [PMID 11377828, 16621671].
Found in complexes with one another: IGF1, IGF1R [PMID 16621671].
Found in complexes with one another: GRB2, IRS1, SOS1 [PMID 16621671, 16998536].
Found in complexes with one another: IRS1, SOS2 [PMID 16621671, 16998536].
Found in complexes with one another: IGF1, IGFBP1 [PMID 16818181].
Found in complexes with one another: IGF1, IGFBP2 [PMID 16818181].
Found in complexes with one another: IGF1, IGFBP3 [PMID 9795367, 16818181].
Found in complexes with one another: IGF1, IGFBP4 [PMID 16818181].
Found in complexes with one another: IGF1, IGFBP5 [PMID 16818181].
Found in complexes with one another: IGF1, IGFBP6 [PMID 16818181].
Found in complexes with one another: SHC2, SOS1 [PMID 11377828, 16621671].
Found in complexes with one another: SHC1, SOS2 [PMID 11377828, 16621671].
Found in complexes with one another: SHC3, SOS2 [PMID 11377828, 16621671].
Found in complexes with one another: PIK3CB, PIK3R1 [PMID 10372961, 10508235, 11114738, 13678960, 14681455, 15689573 and 7 more].
Found in complexes with one another: PIK3CA, PIK3R2 [PMID 10372961, 10508235, 14681455, 15996891, 16307172, 16621671 and 4 more].
Found in complexes with one another: PIK3CD, PIK3R2 [PMID 9113989, 10372961, 10508235, 14681455, 15996891, 16307172 and 4 more].

Genes (27): ARAF, BRAF, GRB2, HRAS, IGF1, IGF1R, IGFBP1, IGFBP2, IGFBP3, IGFBP4, IGFBP5, IGFBP6, IRS1, KLK3, KRAS, NRAS, PIK3CA, PIK3CB, PIK3CD, PIK3R1, PIK3R2, RAF1, SHC1, SHC2, SHC3, SOS1, SOS2
Small molecules (1): GTP

Pathway: IGF1 signaling pathway ( IGF1 signaling pathway )